Iocarmic acid (JAN/USAN/INN)
KEGG drug D01099

[Properties]
Formula: C24H20I6N4O8
Exact mass: 1253.5549
Mol weight: 1253.86

[Efficacy]
Diagnostic aid (radiopaque medium)

[Classification]
Anatomical Therapeutic Chemical (ATC) classification > V VARIOUS > V08 CONTRAST MEDIA > V08A X-RAY CONTRAST MEDIA, IODINATED > V08AA Watersoluble, nephrotropic, high osmolar X-ray contrast media > V08AA08 Iocarmic acid

[Comment]
ATC code: V08AA08
Chemical structure group: DG01177

[Cross-references]
CAS: 10397-75-8
PubChem: 7848162
LigandBox: D01099
NIKKAJI: J10.471J
